Organism: Homo sapiens
Source: HGNC, mainclass

Members (8):
- GRM1, GRM2, GRM3, GRM4, GRM5, GRM6, GRM7, GRM8

Category: Glutamate metabotropic receptors